Protoporphyrin-IX biosynthesis in Zea mays (Maize)

Class: Porphyrin-containing compound metabolism

Sub-pathway: coproporphyrinogen-III from 5-aminolevulinate
Step 4 of 4: Uroporphyrinogen decarboxylase, chloroplastic, gene LES22, UniProt O81220, EC 4.1.1.37
  uroporphyrinogen III + 4 H(+) = coproporphyrinogen III + 4 CO2 [RHEA:19865]
  Location: Plastid, chloroplast
  Function: Catalyzes the decarboxylation of four acetate groups of uroporphyrinogen-III to yield coproporphyrinogen-III.
